a 2-(omega-methylsulfanyl)alkylmalate = a 3-(omega-methylsulfanyl)alkylmalate
Rhea reaction RHEA:50628

Left side:
- a 2-(omega-methylsulfanyl)alkylmalate: POLYMER:12824; formula C6H8O5S(CH2)n, charge (-2)(0)n; polymer of CHEBI:133494
Right side:
- a 3-(omega-methylsulfanyl)alkylmalate: POLYMER:12825; formula C6H8O5S(CH2)n, charge (-2)(0)n; polymer of CHEBI:133496
Status: approved, chemically balanced.
Cross-references: MetaCyc RXN-18196
Comment: Multi-step reaction: RHEA:50632 and RHEA:50636.
General form of 2 reaction(s):
- 2-(2-methylsulfanyl)ethylmalate = 3-(2-methylsulfanyl)ethylmalate (RHEA:50640)
- 2-(3-methylsulfanyl)propylmalate = 3-(3-methylsulfanyl)propylmalate (RHEA:50644)

Literature: PMID:19597944
